mitochondrial respirasome assembly (Dmel)
GO-CAM causal activity model. Organism: Drosophila melanogaster.

Activities in causal order:
1. activity of CG17734 [GO_REF:0000015]
   occurs in: mitochondrion [GO_REF:0000033]
   part of: mitochondrial respirasome assembly [GO_REF:0000033]
   is causally upstream of, positive effect (+) step 4 (CG12107 activity) [GO_REF:0000033]
2. activity of CG11825 [GO_REF:0000015]
   occurs in: mitochondrial inner membrane [GO_REF:0000024]
   part of: mitochondrial respirasome assembly [GO_REF:0000033]
   is causally upstream of, positive effect (+) step 4 (CG12107 activity) [GO_REF:0000033]
3. activity of CG9921 [GO_REF:0000015]
   occurs in: mitochondrial inner membrane [GO_REF:0000024]
   part of: mitochondrial respirasome assembly [GO_REF:0000024]
   is causally upstream of, positive effect (+) step 4 (CG12107 activity) [GO_REF:0000024]
4. activity of CG12107 [GO_REF:0000015]
   occurs in: mitochondrion [GO_REF:0000024]
   part of: mitochondrial respirasome assembly [GO_REF:0000024]

Gene products: CG11825, CG12107, CG17734, CG9921